Reaction class: C1b-C2b:O2b+*-*+C2b:C1y-C2b; C1y-C2b:C1y+C1z+*-*+*+C2b:C2b-C2b; C1y-C2b:C1y-*:C1b+C1z-C2b+C2c; C1z-C2c:C1y-*:C1a+C1b+C1y-C1a+C1b+C2b
KEGG reaction class RC01101 (atom-type changes at the reaction centre, the different atoms and the matched atoms)

Substrate-product pairs
- Prephytoene diphosphate / all-trans-Phytoene
- Prephytoene diphosphate / 15-cis-Phytoene
- Presqualene diphosphate / 4,4'-Diapophytoene

Reactions
- Prephytoene diphosphate <=> Diphosphate + 15-cis-Phytoene (R04218)
- Prephytoene diphosphate <=> all-trans-Phytoene + Diphosphate (R07270)
- Presqualene diphosphate <=> 4,4'-Diapophytoene + Diphosphate (R09793)

Pathways
- Carotenoid biosynthesis (rn00906)
- Metabolic pathways (rn01100)
- Biosynthesis of secondary metabolites (rn01110)

Orthologs
- 15-cis-phytoene synthase [EC:2.5.1.32] (K02291)
- 4,4'-diapophytoene synthase [EC:2.5.1.96] (K10208)
- 15-cis-phytoene synthase / lycopene beta-cyclase [EC:2.5.1.32 5.5.1.19] (K17841)
